# TENM1
Organism: Homo sapiens
Protein name: Teneurin-1

Receptors in cell-cell communication lists:
ADGRL1 (Adhesion G protein-coupled receptor L1): listed by CellChatDB v2, CellPhoneDB v5, ICELLNET v2, OmniPath ligrecextra; ADGRL signalling; cell-cell contact; Signaling by Teneurin; ligand-receptor; Adhesion GPCR; PMID 25728924, 34022279, 27091502, 35907405, 29100073, 31354411, 24273166
ADGRL2 (Adhesion G protein-coupled receptor L2): listed by CellChatDB v2, CellPhoneDB v5, ICELLNET v2, OmniPath ligrecextra; ADGRL signalling; cell-cell contact; Signaling by Teneurin; ligand-receptor; Adhesion GPCR; PMID 25728924, 34022279, 27091502, 35907405, 29100073, 31354411, 24273166
ADGRL3 (Adhesion G protein-coupled receptor L3): listed by CellChatDB v2, CellPhoneDB v5, ICELLNET v2, OmniPath ligrecextra; ADGRL signalling; cell-cell contact; Signaling by Teneurin; ligand-receptor; Adhesion GPCR; PMID 25728924, 34022279, 27091502, 35907405, 29100073, 31354411, 24273166